A KEGG ortholog group

Reactions catalysed
* (S)-3-Hydroxybutanoyl-CoA + NAD+ <=> Acetoacetyl-CoA + NADH + H+ (R01975)
* (S)-3-Hydroxybutanoyl-CoA <=> Crotonoyl-CoA + H2O (R03026)

Pathways
* Carbon fixation pathways in prokaryotes (map00720)
* Metabolic pathways (map01100)
* Microbial metabolism in diverse environments (map01120)
* Carbon metabolism (map01200)

Modules
* Dicarboxylate-hydroxybutyrate cycle (M00374)
* Hydroxypropionate-hydroxybutylate cycle (M00375)

Functional classification
* Enzymes > 1. Oxidoreductases > 1.1  Acting on the CH-OH group of donors > 1.1.1  With NAD+ or NADP+ as acceptor > 1.1.1.35  3-hydroxyacyl-CoA dehydrogenase
* Enzymes > 4. Lyases > 4.2  Carbon-oxygen lyases > 4.2.1  Hydro-lyases > 4.2.1.17  enoyl-CoA hydratase

Name of this ortholog: enoyl-CoA hydratase / 3-hydroxyacyl-CoA dehydrogenase
KEGG ortholog K15016
EC: 4.2.1.17, 1.1.1.35

Cross-references
* COG: COG1024 COG1250
* GO: 0004300 0003857

References
* Ramos-Vera WH et al. Identification of missing genes and enzymes for autotrophic carbon fixation in crenarchaeota. J Bacteriol 193:1201-11 (2011) doi:10.1128/JB.01156-10
